Regulon: CymR regulon
Organism: Clostridium botulinum A str. ATCC 3502
Source: RegPrecise 3
Regulator type: Transcription factor
Regulation mode: repressor
Size: 4 genes in 2 operons
Method: comparative genomics reconstruction; positions are relative to the first gene's start codon
Biological process: Cysteine metabolism
Regulator family: Rrf2
Regulator locus tag: CBO1178
Regulog: CymR - Clostridia-1

Regulated operons:
Operon cysK-CAC0878-CAC0880
  Site: GAATACCTAGTAAACAAATAAGAATAA at -303 (score 5.9)
  cysK (CBO1179): Cysteine synthase (EC 2.5.1.47)
  CAC0878 (CBO1180): Cysteine ABC transporter permease component
  CAC0880 (CBO1181): Cysteine ABC transporter, substrate-binding protein
Operon cymR
  Site: ATAATCATAGTAAATAGATAGGAATAC at -45 (score 5.7)
  cymR (CBO1178): Predicted transcriptional regulator of cysteine synthase, Rrf2 family
